Compound: Cephalothin
KEGG compound C07761
Also called: Cefalotin

Properties
Formula: C16H16N2O6S2
Exact mass: 396.0450
Mol weight: 396.44

Comment
Same as: D07635

Cross-references
CAS: 153-61-7
PubChem: 9963
PDB-CCD: CLS[PDBj]
NIKKAJI: J3.273E
